# eugenol
Type: natural product

Targets:
1. TRPA1 [Trpa1] (activator, agonist; mouse; PMID 15046718)
2. TRPV3 [Trpv3] (activator, full agonist, non-selective; pEC50 2.5; mouse; PMID 16617338)